Class: enzyme

Members:
- N-myristoyltransferase 1: NMT1 (N-myristoyltransferase 1)
- N-myristoyltransferase 2: NMT2 (N-myristoyltransferase 2)

Target family: N-myristoyltransferases